Pathway: carnitine metabolism
Organism: Escherichia coli (strain 55989 / EAEC)

Class: Amine and polyamine metabolism

Member: Crotonobetainyl-CoA reductase, gene caiA (EC55989_0039), UniProt B7L4G2, EC 1.3.8.13
  4-(trimethylamino)butanoyl-CoA + oxidized [electron-transfer flavoprotein] + H(+) = crotonobetainyl-CoA + reduced [electron-transfer flavoprotein] [RHEA:51584]
  Cofactors: FAD
  Location: Cytoplasm
  Evidence for the pathway: by sequence model
Member: L-carnitine CoA-transferase, gene caiB (EC55989_0038), UniProt B7L4G1, EC 2.8.3.21
  crotonobetainyl-CoA + (R)-carnitine = crotonobetaine + (R)-carnitinyl-CoA [RHEA:28526]
  4-(trimethylamino)butanoyl-CoA + (R)-carnitine = (R)-carnitinyl-CoA + 4-(trimethylamino)butanoate [RHEA:28418]
  Location: Cytoplasm
  Function: Catalyzes the reversible transfer of the CoA moiety from gamma-butyrobetainyl-CoA to L-carnitine to generate L-carnitinyl-CoA and gamma-butyrobetaine. Is also able to catalyze the reversible transfer of the CoA moiety from gamma-butyrobetainyl-CoA or L-carnitinyl-CoA to crotonobetaine to generate crotonobetainyl-CoA.
  Evidence for the pathway: by sequence model
Member: Crotonobetaine/carnitine--CoA ligase, gene caiC (EC55989_0037), UniProt B7L4G0, EC 6.2.1.48
  4-(trimethylamino)butanoate + ATP + CoA = 4-(trimethylamino)butanoyl-CoA + AMP + diphosphate [RHEA:55960]
  crotonobetaine + ATP + CoA = crotonobetainyl-CoA + AMP + diphosphate [RHEA:30079]
  (R)-carnitine + ATP + CoA = (R)-carnitinyl-CoA + AMP + diphosphate [RHEA:28514]
  Evidence for the pathway: by sequence model
Member: Carnitine operon protein CaiE, gene caiE (EC55989_0035), UniProt B7L4F8
  Function: Overproduction of CaiE stimulates the activity of CaiB and CaiD.
  Evidence for the pathway: by sequence model
Member: L-carnitine/gamma-butyrobetaine antiporter, gene caiT (EC55989_0040), UniProt B7L4G3
  4-(trimethylamino)butanoate(in) + (R)-carnitine(out) = 4-(trimethylamino)butanoate(out) + (R)-carnitine(in) [RHEA:29427]
  Location: Cell inner membrane; Multi-pass membrane protein
  Evidence for the pathway: by sequence model
Member: Protein FixA, gene fixA (EC55989_0041), UniProt B7L4G4
  Function: Required for anaerobic carnitine reduction. May bring reductant to CaiA.
  Evidence for the pathway: by sequence model
Member: Protein FixB, gene fixB (EC55989_0042), UniProt B7L4G5
  Function: Required for anaerobic carnitine reduction. May bring reductant to CaiA.
  Evidence for the pathway: by sequence model
